[amino-group carrier protein]-gamma-(L-ornithyl)-L-glutamate aminotransferase
EC 2.6.1.124
Class: Transferases > Transferring nitrogenous groups > Transaminases
Systematic name: 2-oxoglutarate:[amino-group carrier protein]-C-terminal-[gamma-(L-ornithyl)-L-glutamate] aminotransferase
Also called: lysJ (gene name)

Reaction:
an [amino-group carrier protein]-C-terminal-[gamma-(L-ornithyl)-L-glutamate] + 2-oxoglutarate = an [amino-group carrier protein]-C-terminal-[gamma-(L-glutamate 5-semialdehyde-2-yl)-L-glutamate] + L-glutamate

Substrates:
[amino-group carrier protein]-C-terminal-[gamma-(L-ornithyl)-L-glutamate]; 2-oxoglutarate

Products:
[amino-group carrier protein]-C-terminal-[gamma-(L-glutamate 5-semialdehyde-2-yl)-L-glutamate]; L-glutamate

Pathways:
Arginine biosynthesis (map00220)
Metabolic pathways (map01100)

Comment:
The enzyme participates in an L-arginine biosynthetic pathway that operates in certain species of archaea. In some cases the enzyme also catalyses the activity of EC 2.6.1.118, [amino-group carrier protein]-gamma-(L-lysyl)-L-glutamate aminotransferase.

Orthologs:
[amino-group carrier protein]-gamma-(L-lysyl/L-ornithyl)-L-glutamate aminotransferase (lysJ, argD, K05830)

History:
EC 2.6.1.124 created 2022

References:
Yoshida A et al. Lysine Biosynthesis of Thermococcus kodakarensis with the Capacity to Function as an Ornithine Biosynthetic System. J Biol Chem 291:21630-21643 (2016) PMID:27566549
